ZFP64 (zinc finger protein 64 homolog (mouse))
Signalling relations curated in SPIKE. Organism: Homo sapiens.

- Upstream: ATM regulates (effect not stated) ZFP64 by phosphorylation [Matsuoka 2007, PMID 17525332]
- Interacts with: MTUS2 (IP) [PMID 16189514]; UNC119 (IP) [PMID 16169070]; SETDB1 (IP) [PMID 16169070]; TLE1 (IP) [PMID 16169070]; ERG28 (IP) [PMID 16169070]; BEGAIN (Y2H) [PMID 16189514]